Organisms with evidence: Camellia irrawadiensis, Camellia ptilophylla, Camellia sinensis, Coffea arabica, Coffea eugenioides
Source: MetaCyc

Reactions in order:
1. caffeine + NAD(P)H + oxygen + H+ => theophylline + NAD(P)+ + formaldehyde + H2O (EC 1.14.13.-)
   no enzyme is linked to this step in the database
2. theophylline + NAD(P)H + oxygen + H+ => 3-methylxanthine + NAD(P)+ + formaldehyde + H2O (EC 1.14.13.178)
   enzyme: theophylline N1-demethylase [Pseudomonas putida], encoded by ndmD (H9N291) + ndmA (H9N289)
3. 3-methylxanthine + NAD(P)H + oxygen + H+ => xanthine + NAD(P)+ + formaldehyde + H2O (EC 1.14.13.179)
   enzyme: 3-methylxanthine demethylase [Pseudomonas putida], encoded by ndmD (H9N291) + ndmB (H9N290)

Genes (3): ndmD, ndmA, ndmB

The pathway described above is: caffeine degradation I (main, plants)

Identifier: PWY-6552
Pathway class: Caffeine Degradation
Expected taxonomic range: Theobroma; Camellia; Coffea
Expected taxonomic range: Theobroma; Camellia; Coffea
References: PMID 18068204, 9305805, 14977550

Summary:
General Background

Caffeine is found in several plant species including coffea, tea and cacao. The contents of caffeine vary greatly from cultivar to cultivar, tissue to tissue, and from different developmental stages. One mechanism that plants use to control caffeine level is by balancing between caffeine biosynthesis and degradation. The main caffeine degradation pathway has been proposed to proceed via theophylline and 3-methylxanthine, which is depicted here. In addition to the main caffeine degradation pathway, minor plant species-specific degradation pathways have also been proposed. All the proposed pathways were based on radio-tracer studies (reviewed in [PMID 18068204, 14977550]). No enzyme activity has been detected or characterized to date.

About This Pathway

In this main caffeine degradation pathway, caffeine is degraded by sequential removal of the three methyl groups, resulting in the formation of xanthine. Xanthine is further degraded to CO2 and NH3 via purine degradation (purine nucleotides degradation I (plants)). C14 labeled theophylline was degraded to CO2 far more rapidly than C14 labeled caffeine, indicating the first step of the pathway is the rate-limiting step [PMID 9305805].
